Reaction: geranyl diphosphate diphosphate lyase [(Z)-beta-ocimene-forming]
KEGG reaction R13312

## Equation
Geranyl diphosphate <=> (Z)-beta-Ocimene + Diphosphate

## Compounds
Diphosphate (C00013, H4P2O7)
Geranyl diphosphate (C00341, C10H20O7P2)
(Z)-beta-Ocimene (C22910)

## Enzymes
(Z)-beta-ocimene synthase (EC 4.2.3.228)
